Organism: Pseudomonas syringae pv. tomato (strain ATCC BAA-871 / DC3000)

Sub-pathway: dimethylallyl diphosphate from (2E)-4-hydroxy-3-methylbutenyl diphosphate
Step 1 of 1: 4-hydroxy-3-methylbut-2-enyl diphosphate reductase, gene ispH (PSPTO_0809), UniProt Q889E1, EC 1.17.7.4
  isopentenyl diphosphate + 2 oxidized [2Fe-2S]-[ferredoxin] + H2O = (2E)-4-hydroxy-3-methylbut-2-enyl diphosphate + 2 reduced [2Fe-2S]-[ferredoxin] + 2 H(+) [RHEA:24488]
  dimethylallyl diphosphate + 2 oxidized [2Fe-2S]-[ferredoxin] + H2O = (2E)-4-hydroxy-3-methylbut-2-enyl diphosphate + 2 reduced [2Fe-2S]-[ferredoxin] + 2 H(+) [RHEA:24825]
  Cofactors: [4Fe-4S] cluster
  Evidence for the pathway: by sequence model

Pathway: dimethylallyl diphosphate biosynthesis (isoprenoid biosynthesis) in Pseudomonas syringae pv. tomato (strain ATCC BAA-871 / DC3000).
